Text mining of the figure suggests these Homo sapiens genes: TNF, FADD, PGAM5, BAX, MLKL

Caption: Molecular switching from apoptosis to necroptosis. Once cells are stimulated with TNFα, FADD and caspase-8 dissociated from membrane form of TNF receptor reconstitutes a cytoplasmic complex and active caspase-8 within complex cleaves Bid that cause to transform Bax/Bak into multimers in mitochondria. Afterward, a series of downstream events result in default apoptotic death. In contrast, under the circumstances that apoptosis is blocked or hindered by chemical or biological factors, cells activate a back-up cell death programmed necrosis in an active and ordered fashion by a cascade of signaling pathway. In fact, RIP1 interacts physically with RIP3 to trigger consecutive downstream signaling events including MLKL and PGAM5 recruitments, which transmit cytosolic death signals to mitochondria.
Paper: Harnessing of Programmed Necrosis for Fighting against Cancers. Young Sik Cho, et al. Biomol Ther (Seoul). 2014 May;22(3):167-175. PMC4060077, Fig. 1
Pathway figure: Molecular switching from apoptosis to necroptosis
